Organism: Mus musculus

Receptors in cell-cell communication lists:
Efna3 (Ephrin-A3): listed by Baccin 2020, ConnectomeDB2025, OmniPath ligrecextra; most lists have ligand and receptor the other way round; inferred from the human pair; membrane ligand; curators' verdict: not expressed; PMID 15777695, 22568954, 12907451
Efna4 (Ephrin-A4): listed by Baccin 2020, ConnectomeDB2025, OmniPath ligrecextra; most lists have ligand and receptor the other way round; inferred from the human pair; membrane ligand; curators' verdict: not expressed; PMID 15777695, 22568954, 8755474, 10607706
Efna2 (Ephrin-A2): listed by Baccin 2020, ConnectomeDB2025; most lists have ligand and receptor the other way round; inferred from the human pair; membrane ligand; curators' verdict: correct; PMID 15777695, 22568954, 22660185
Efna5 (Ephrin-A5): listed by Baccin 2020, ConnectomeDB2025; most lists have ligand and receptor the other way round; inferred from the human pair; membrane ligand; curators' verdict: correct; PMID 15777695, 22568954, 9330863
Efna1 (Ephrin-A1): listed by ConnectomeDB2025; most lists have ligand and receptor the other way round; inferred from the human pair; PMID 15777695, 22568954

Ligand: Epha2
Protein name: Ephrin type-A receptor 2